Pathway: dUMP biosynthesis
Organism: Rhizobium rhizogenes (strain K84 / ATCC BAA-868) (Agrobacterium radiobacter)

Class: Pyrimidine metabolism

Sub-pathway: dUMP from dCTP (dUTP route)
Step 2 of 2: Deoxyuridine 5'-triphosphate nucleotidohydrolase, gene dut (Arad_0561), UniProt B9J7P6, EC 3.6.1.23
  dUTP + H2O = dUMP + diphosphate + H(+) [RHEA:10248]
  Cofactors: Mg(2+)
  Evidence for the pathway: by sequence model
